Ligand: linaclotide
Type: peptide, approved drug

Targets:
Guanylyl cyclase-C [Gucy2c] (agonist, selective; pKi 8.4; rat; PMID 20863829)
Guanylyl cyclase-C [GUCY2C] (agonist, selective; pKi 8.9; human; PMID 17694454, 20863829)